iEC1356_Bl21DE3: Other Amino Acid Metabolism
Organism: Escherichia coli BL21(DE3)
1 reaction and 1 gene.
The model file names no subsystems; reactions are grouped by the subsystem or pathway that their identifiers have in BiGG, VMH, KEGG or MetaCyc, so a group may be only a fragment of its pathway.

1. Choline dehydrogenase, EC 1.1.1.1
   Choline + NAD+ -> Betaine aldehyde + H+ + NADH  (cytosol)
   Genes: ECD_RS01410